# Protoheme IX farnesyltransferase (cyoE, b0428, UniProt P0AEA5); also called Heme B farnesyltransferase, Heme O synthase

Organism: Escherichia coli K-12 MG1655
EC: 2.5.1.141
Location: Cell inner membrane; Multi-pass membrane protein
General function: Involved in protoheme IX farnesyltransferase activity
Specific function: Converts heme B (protoheme IX) to heme O by substitution of the vinyl group on carbon 2 of heme B porphyrin ring with a hydroxyethyl farnesyl side group

## Reactions
ferroheme b + Water + Farnesyl pyrophosphate => Heme O + Pyrophosphate

## Metabolites
Farnesyl pyrophosphate; ferroheme b; Heme; Heme O; Pyrophosphate; Water

## Gene Ontology
Component: cell part; integral to membrane; intrinsic to membrane; membrane part
Function: catalytic activity; farnesyltranstransferase activity; prenyltransferase activity; protoheme IX farnesyltransferase activity; transferase activity; transferase activity, transferring alkyl or aryl (other than methyl) groups
Process: heme biosynthetic process; heme O biosynthetic process; metabolic process; nitrogen compound metabolic process; porphyrin biosynthetic process; porphyrin metabolic process; tetrapyrrole metabolic process

## References
PMID 9278503, PMID 2165491, PMID 2162835, PMID 15919996, PMID 16738553, PMID 1336371, PMID 8262927, PMID 8253713